Relations of Homo sapiens CDC14C in HumanCyc, through Pathway Commons
Pathway Commons derived these pairs by rule from the database's reactions. Any PMIDs belong to those reactions, and may not test the pair.

CDC14C catalyses a step that precedes the step catalysed by GALNT1 [PMID 7592619, 8690719]; GALNT10; GALNT11; GALNT12; GALNT13; GALNT14; GALNT15; GALNT16; GALNT17; GALNT18; GALNT2; GALNT3; GALNT4; GALNT5; GALNT6; GALNT7; GALNT8; GALNT9; GALNTL6; OGT [PMID 2137449]; SELENOO [PMID 30270044]; TPST1 [PMID 9501187]; TPST2.